Curated chemical-gene interactions, Comparative Toxicogenomics Database
Organism: Homo sapiens

The compound binds to protein:
- CYP3A4 (PMID 17198380)

Interactions in context:
- Glutathione affects the reaction [CYP3A4 protein binds to the compound] (PMID 18206979)

Compound: 1-pyrenebutanol (MeSH C463480)
